two-component system, OmpR family, response regulator CiaR
KEGG ortholog K14983
Symbol: ciaR

Pathways:
* Two-component system (map02020)
* Quorum sensing (map02024)

Functional classification:
* KEGG Orthology (KO) > Brite Hierarchies > Protein families: signaling and cellular processes > Two-component system
* Two-component system > OmpR family > CiaH-CiaR

Cross-references:
* COG: COG0745
* GO: 0000156

References:
* Wu C et al. Regulation of ciaXRH operon expression and identification of the CiaR regulon in Streptococcus mutans. J Bacteriol 192:4669-79 (2010) doi:10.1128/JB.00556-10
* Halfmann A et al. Identification of the genes directly controlled by the response regulator CiaR in Streptococcus pneumoniae: five out of 15 promoters drive expression of small non-coding RNAs. Mol Microbiol 66:110-26 (2007) doi:10.1111/j.1365-2958.2007.05900.x
